Organism: Homo sapiens
Source: CORUM
Purification: coimmunoprecipitation
Reference: PMID 12874605

Subunits (3):
- ACTG1 (actin gamma 1): Actin, cytoplasmic 2
- DISC1 (DISC1 scaffold protein): Disrupted in schizophrenia 1 protein
- FEZ1 (fasciculation and elongation protein zeta 1): Fasciculation and elongation protein zeta-1

Complex: DISC-FEZ1-F-actin complex
Functions: cell morphogenesis; cell growth
